MNXR159266: 2-lysophosphatidylcholine O-acyl transferase (16:1(9Z)/18:2(9Z,12Z))

Reaction: 1-16:1(9Z)-2-lysophosphatidylcholine + (9Z,12Z)-octadecadienoyl-CoA = Phosphatidylcholine(16:1(9Z)/18:2(9Z,12Z)) + CoA
Not balanced or not checked.
Compounds:
- 1-16:1(9Z)-2-lysophosphatidylcholine (MNXM1091650; biggM:1agpc161)
- (9Z,12Z)-octadecadienoyl-CoA (MNXM735506; chebi:57383), C39H62N7O17P3S, charge -4, SMILES CCCCC/C=C\C/C=C\CCCCCCCC(=O)SCCNC(=O)CCNC(=O)[C@H](O)C(C)(C)COP(=O)([O-])OP(=O)([O-])OC[C@H]1O[C@@H](N2C=NC3=C2N=CN=C3N)[C@H](O)[C@@H]1OP(=O)([O-])[O-]
- Phosphatidylcholine(16:1(9Z)/18:2(9Z,12Z)) (MNXM1093737; biggM:pc1619Z182n6)
- CoA (MNXM727276; chebi:57287), C21H32N7O16P3S, charge -4, SMILES CC(C)(COP(=O)([O-])OP(=O)([O-])OC[C@H]1O[C@@H](N2C=NC3=C2N=CN=C3N)[C@H](O)[C@@H]1OP(=O)([O-])[O-])[C@@H](O)C(=O)NCCC(=O)NCCS

The same reaction in each source database:
- BiGG LPCAT_HDE_LNA_sn2_c (2-lysophosphatidylcholine O-acyl transferase (16:1(9Z)/18:2(9Z,12Z))): Coenzyme A + Phosphatidylcholine(16:1(9Z)/18:2(9Z,12Z)) = Linoleic coenzyme A + 1-16:1(9Z)-2-lysophosphatidylcholine
